probable glutathione peroxidase (PA1287)

Organism: Pseudomonas aeruginosa PAO1
Location: Periplasmic
General function: response to oxidative stress, oxidation-reduction process
Specific function: glutathione peroxidase activity

Reactions:
A-LIPID-HYDROPEROXIDE + glutathione + Hydrogen ion => Lipids + glutathione disulfide + Water

Gene Ontology:
Function: glutathione peroxidase activity
Process: response to oxidative stress; oxidation-reduction process